Reaction: Periplasmic O antigen group O:43 repeat unit on undecaprenyl diphosphate carrier + 3 UDP + GDP = UDP-N-acetyl-alpha-D-galactosamine + 2 UDP-alpha-D-galactose + Undecaprenyl diphospho N-acetyl-glucosamine + GDP-L-fucose
Not balanced or not checked.

The same reaction in each source database:
- BiGG: GDP C10H12N5O11P2 + 3 UDP C9H11N2O12P2 + Periplasmic O antigen group O:43 repeat unit on undecaprenyl diphosphate carrier = GDP-L-fucose + 2 UDPgalactose + Undecaprenyl diphospho N-acetyl-glucosamine + UDP-N-acetyl-D-galactosamine

Names: Lumped glycosyltransferase reactions group O:43: fucosyltransferase, galactosyltransferase, acetyl-galactosyltransferase

Source identifiers: BiGG GTLOA43
MetaNetX MNXR157940
